Pathway figure: Combining old and new concepts in targeting telomerase for cancer therapy: transient, immediate, complete and combinatory attack (TICCA)
Paper: Combining old and new concepts in targeting telomerase for cancer therapy: transient, immediate, complete and combinatory attack (TICCA). Jaber Haj Ali, et al. Cancer Cell Int. 2023;23:197. PMC10483736, F1
Possible Homo sapiens genes, matched automatically to the figure's text: TERT, TPP1, POT1, TEN1, STN1, CTC1

Caption: Schematic description of the shelterin complex. Telomeres end with a G-strand 3’ overhang that invades the double-stranded telomeric sequence. A closed structure called telomere loop (T-loop) is formed. The shelterin complex coordinates the T-loop formation and protects the end of the chromosome from damage. Telomeric Repeat Factor 1 and 2 (TRF1 and TRF2) bind to double strand (ds) DNA and form two separate complexes with other proteins. Protection of telomeres protein 1 (POT1) recognizes single-stranded DNA while Repressor/activator protein 1 (RAP1) binds to DNA at the ds-ss joint. TRF1- and TRF2-Interacting Nuclear Protein 2 (TIN2) binds TRF1 and TRF2 spontaneously and protects TRF1 from being degraded. TINT1/PTOP/PIP1 protein (TPP1) and POT1 form a heterodimer. TPP1 also links TIN2 and POT1 and recruits telomerase (TERT) with its telomerase RNA component (TR) to the shelterin complex. TPP1 contains two telomerase binding regions. The CST complex has three components: conserved telomere protection component 1 (CTC1), suppressor of cdc thirteen 1 (STN1) and telomeric pathway with STN1 (TEN1), which are thought to function in telomere lagging-strand synthesis. The CST complex binds to newly synthesized repeats and blocks telomerase activity
